Curated chemical-gene interactions, Comparative Toxicogenomics Database
Organism: Rattus norvegicus

The compound results in increased expression of protein:
- Eif3b (PMID 22555848)

The compound results in decreased activity of protein:
- Odc1 (PMID 22555848)

The compound affects the localization of protein:
- Tia1 (PMID 22555848)

Interactions in context:
- the compound inhibits the reaction [[ODC1 protein results in increased abundance of Putrescine] which results in decreased expression of EIF3B protein] (PMID 22555848)
- Putrescine inhibits the reaction [the compound results in increased expression of EIF3B protein] (PMID 22555848)
- Spermidine inhibits the reaction [the compound results in increased expression of EIF3B protein] (PMID 22555848)
- the compound inhibits the reaction [[ODC1 protein results in increased abundance of Putrescine] which affects the localization of TIA1 protein] (PMID 22555848)
- [the compound results in decreased activity of ODC1 protein] which results in decreased abundance of Putrescine (PMID 22555848)
- [the compound results in decreased activity of ODC1 protein] which results in decreased abundance of Spermidine (PMID 22555848)
- [the compound results in decreased activity of ODC1 protein] which results in decreased abundance of Spermine (PMID 22555848)
- SORT1 mutant form inhibits the reaction [the compound results in decreased susceptibility to [TNF protein co-treated with Cycloheximide]] (PMID 22555848)
- Putrescine inhibits the reaction [the compound affects the localization of TIA1 protein] (PMID 22555848)
- Spermidine inhibits the reaction [the compound affects the localization of TIA1 protein] (PMID 22555848)
- TIA1 mutant form inhibits the reaction [the compound results in decreased susceptibility to [TNF protein co-treated with Cycloheximide]] (PMID 22555848)
- the compound results in decreased susceptibility to [TNF protein co-treated with Cycloheximide] (PMID 22555848)

Compound: Pentanoic Acids (MeSH D010421)
